Pathway: protoporphyrin-IX biosynthesis
Organism: Proteus mirabilis

Class: Porphyrin-containing compound metabolism

Sub-pathway: coproporphyrinogen-III from 5-aminolevulinate
Step 2 of 4: Porphobilinogen deaminase, gene hemC, UniProt Q59684, EC 2.5.1.61
  4 porphobilinogen + H2O = hydroxymethylbilane + 4 NH4(+) [RHEA:13185]
  Cofactors: dipyrromethane
Step 3 of 4: Uroporphyrinogen-III synthase, gene hemD, UniProt Q59683, EC 4.2.1.75
  hydroxymethylbilane = uroporphyrinogen III + H2O [RHEA:18965]
